Rnf180 (MGI:MGI:1919066)
GO-CAM causal activity model. Organism: Mus musculus.

Annotated activities:
- Rnf180 acts causally upstream of or within positive regulation of proteasomal ubiquitin-dependent protein catabolic process [direct assay: PMID 18363970]
- Rnf180 acts causally upstream of or within adult behavior [mutant phenotype: PMID 23926250]
- Rnf180 acts causally upstream of or within protein polyubiquitination [direct assay: PMID 23926250]
- Rnf180 acts causally upstream of or within serotonin metabolic process [mutant phenotype: PMID 23926250]
- Rnf180 acts causally upstream of or within regulation of catalytic activity [mutant phenotype: PMID 23926250]
- Rnf180 acts causally upstream of or within obsolete organic cyclic compound metabolic process [mutant phenotype: PMID 23926250]
- Rnf180 acts causally upstream of or within positive regulation of protein ubiquitination [direct assay: PMID 23926250]
- Rnf180 acts causally upstream of or within norepinephrine metabolic process [mutant phenotype: PMID 23926250]
- Rnf180 has protein binding; input Maoa [physical interaction: PMID 23926250]
- Rnf180 has protein binding; input Zic2 [physical interaction: PMID 18363970]
- Rnf180 has ubiquitin conjugating enzyme binding [direct assay: PMID 18363970]
- Rnf180 has ubiquitin protein ligase activity; input Zic2 [direct assay: PMID 18363970]
Other statements:
- Rnf180 (located in endoplasmic reticulum membrane) [direct assay: PMID 18363970]